Reaction catalysed:
- a 1,2-diacyl-sn-glycerol + H2O = a 2-acylglycerol + a fatty acid + H(+)
Rhea reactions: a 1,2-diacyl-sn-glycerol + H2O = a 2-acylglycerol + a fatty acid + H(+) (RHEA:33275)
Cofactors recorded on its proteins: Ca(2+) (6)

Swiss-Prot proteins (12 in 7 organisms):
- Bos taurus (Bovine): ABHD11 (Q3SZ73)
- Danio rerio (Zebrafish) (Brachydanio rerio): abhd11 (Q6DRD9)
- Homo sapiens (Human): ABHD11 (Q8NFV4), DAGLA (Q9Y4D2), DAGLB (Q8NCG7)
- Mus musculus (Mouse): Abhd11 (Q8K4F5), Dagla (Q6WQJ1), Daglb (Q91WC9)
- Rattus norvegicus (Rat): Dagla (Q5YLM1), Daglb (P0C1S9)
- Xenopus laevis (African clawed frog): abhd11 (Q2TAP9)
- Xenopus tropicalis (Western clawed frog) (Silurana tropicalis): abhd11 (Q0V9K2)

This is EC 3.1.1.116, sn-1-specific diacylglycerol lipase.
Class: Hydrolases (EC 3.-.-.-) > Acting on ester bonds (EC 3.1.-.-) > Carboxylic ester hydrolases (EC 3.1.1.-)
Comments:
- The enzyme, present in animals, is specific for the sn-1 position.
- When acting on 1-acyl-2-arachidonoyl-sn-glycerol, the enzyme forms 2-arachidonoylglycerol, the most abundant endocannabinoid in the mammalian brain.
